# 2-Hydroxy-2-methylpropanoate
KEGG compound C21297
Also called: 2-Hydroxyisobutyrate

[Properties]
  Formula: C4H8O3
  Exact mass: 104.0473
  Mol weight: 104.10

[Reactions]
  2-Hydroxy-2-methylpropanal + NAD+ + H2O <=> 2-Hydroxy-2-methylpropanoate + NADH + H+ (R11350, EC 1.2.1.98)

[Cross-references]
  PubChem: 318172277
